MTF1 (metal-regulatory transcription factor 1)
Signalling relations curated in SPIKE. Organism: Homo sapiens.

- Interacts with: KPNA5 (IP) [PMID 16713569]; CSNK2B (IP) [PMID 16713569]; KPNA6 (IP) [PMID 16713569]; AP1M1 (IP) [PMID 16189514]